PMID:29237115 mouse
GO-CAM causal activity model. Organism: Mus musculus.
Gene products: H19, Miat, Mir124a-1hg, Mir9-3hg, Mirg, Redrum, Rian

Activities:
1. activity of Redrum [direct assay: PMID 29237115]
   occurs in: erythroid lineage cell [PMID 29237115]

2. activity of Redrum [direct assay: PMID 29237115]
   occurs in: bone marrow [PMID 29237115]

3. activity of Redrum [direct assay: PMID 29237115]
   occurs in: spleen [PMID 29237115]

4. activity of Miat [direct assay: PMID 29237115]
   occurs in: central nervous system neuron [PMID 29237115]

5. activity of Mir9-3hg [direct assay: PMID 29237115]
   occurs in: central nervous system neuron [PMID 29237115]

6. activity of Mir124a-1hg [direct assay: PMID 29237115]
   occurs in: central nervous system neuron [PMID 29237115]

7. activity of Rian [direct assay: PMID 29237115]
   occurs in: muscle tissue [PMID 29237115]

8. activity of Mirg [direct assay: PMID 29237115]
   occurs in: muscle tissue [PMID 29237115]

9. activity of H19 [direct assay: PMID 29237115]
   occurs in: trunk [PMID 29237115]